YTHDC2 (Homo sapiens): relations recorded in Comparative Toxicogenomics Database
Pathway Commons computed the links between genes from records about chemicals. Many just mean that two genes share a chemical or a treatment in the cited papers.

YTHDC2 has its state changed by OGA.
YTHDC2 is affected by (-)-demecolcine [PMID 23649840]; (-)-epigallocatechin 3-gallate [PMID 22079256]; 17beta-estradiol [PMID 31614463]; Arsenic [PMID 35363433]; FR900359 [PMID 37730182]; Lactic Acid [PMID 30851411]; Resveratrol [PMID 23557933]; Vincristine [PMID 23649840]; benzo[a]pyrene [PMID 27901495]; butanal [PMID 26079696]; cadmium dichloride [PMID 24982889, 25596134]; caffeine [PMID 35688186]; chloroacetaldehyde [PMID 25596134]; cidofovir anhydrous [PMID 25596134]; cisplatin [PMID 25596134]; clodronic acid [PMID 25596134]; copper(II) sulfate [PMID 19549813]; cyclosporin A [PMID 25596134]; dicrotophos [PMID 28302478]; dioxygen [PMID 25596134]; enzyme inhibitor [PMID 23301498]; fumonisin B1 [PMID 33496827]; ivermectin [PMID 32959892]; methyl methanesulfonate [PMID 23649840]; naphthoquinone [PMID 23811387].
YTHDC2 is affected by nickel atom [PMID 25583101]; paracetamol [PMID 21420995]; perfluorooctane-1-sulfonic acid [PMID 27153767]; potassium chromate [PMID 22079256]; progesterone [PMID 18070364]; ribonucleotide.